vernolate biosynthesis III

3 reactions in ModelSEED biochemistry, ordered through shared intermediates.

1. R07864 (rxn07654): O2 + Linolenate => 9(S)-HPOT. EC 1.13.11.-, 1.13.11.12, 1.13.11.58
2. unnamed reaction (rxn43028): Linoleate + 9(S)-HPOT => Vernolic acid + 9(S)-HOT
3. Linoleoyl-CoA hydrolase (rxn11712): H2O + Linoleoyl-CoA => CoA + H+ + Linoleate. EC 3.1.2.-, 3.1.2.2; dG'0 -6.7 +/- 1.5 kcal/mol (dGPredictor)

Classes: Epoxylated Fatty Acid Biosynthesis; Vernolate Biosynthesis; Unsaturated Fatty Acid Biosynthesis; Fatty Acid Biosynthesis; Fatty Acid and Lipid Biosynthesis